SPMIP9 (chromosome 2 open reading frame 51)
Signalling relations curated in SPIKE. Organism: Homo sapiens.

- Interacts with: MAGEA11 (Y2H) [PMID 16189514]; RBPMS (Y2H) [PMID 16189514]; TRIP13 (Y2H) [PMID 16189514]